MNXR179057: TRANS-RXNAVI-27988.ce.brachyexp.UDP_UDP

Reaction: PMF (MNXM01) [side 1] + UDP (MNXM1102128) [side 1] = PMF (MNXM01) [side 2] + UDP (MNXM1102128) [side 2]
Mass and charge balanced. Transport between compartments.
Compounds:
- PMF (MNXM01; mnx:PMF), H, charge 1, SMILES [H+]
- UDP (MNXM1102128; chebi:58223), C9H11N2O12P2, charge -3, SMILES O=C1C=CN([C@@H]2O[C@H](COP(=O)([O-])OP(=O)([O-])[O-])[C@@H](O)[C@H]2O)C(=O)N1

The same reaction in each source database:
- ModelSEED rxn29872 (TRANS-RXNAVI-27988.ce.brachyexp.UDP_UDP): UDP [outside] + H+ [outside] = UDP [inside] + H+ [inside]
